Reaction: L-histidyl-L-leucine (MNXM1094943) + N-Acetyl angiotensin II (MNXM168421) = N-Acetyl angiotensin I (MNXM168420) + H2O (WATER)
Not balanced or not checked.
Compounds:
- L-histidyl-L-leucine (MNXM1094943; chebi:147392), C12H20N4O3, charge 0, SMILES CC(C)C[C@H](NC(=O)[C@@H]([NH3+])CC1=CNC=N1)C(=O)[O-]
- N-Acetyl angiotensin II (MNXM168421; sabiorkM:28059)
- N-Acetyl angiotensin I (MNXM168420; sabiorkM:28060)
- H2O (WATER; mnx:WATER), H2O, charge 0, SMILES [H]O[H]

The same reaction in each source database:
- SABIO-RK: H2O + N-Acetyl angiotensin I = His-Leu + N-Acetyl angiotensin II

Names: peptidyl-dipeptidase A
EC numbers: 3.4.15.1 (peptidyl-dipeptidase A)
Source identifiers: SABIO-RK 12858
MetaNetX MNXR131545
